Organism: Magnolia liliiflora (Mulan magnolia) (Yulania liliiflora)

Sub-pathway: pyruvate from D-glyceraldehyde 3-phosphate
Step 1 of 5: Glyceraldehyde-3-phosphate dehydrogenase, cytosolic, gene GAPC, UniProt P26518, EC 1.2.1.12
  D-glyceraldehyde 3-phosphate + phosphate + NAD(+) = (2R)-3-phospho-glyceroyl phosphate + NADH + H(+) [RHEA:10300]
  Location: Cytoplasm
  Function: Key enzyme in glycolysis that catalyzes the first step of the pathway by converting D-glyceraldehyde 3-phosphate (G3P) into 3-phospho-D-glyceroyl phosphate. Essential for the maintenance of cellular ATP levels and carbohydrate metabolism (By similarity).

Pathway: glycolysis (carbohydrate degradation) in Magnolia liliiflora (Mulan magnolia) (Yulania liliiflora).
